Ortholog: protein-histidine N-methyltransferase
KEGG ortholog K18803
Symbol: HPM1
EC: 2.1.1.85

Functional classification
- KEGG Orthology (KO) > Brite Hierarchies > Protein families: genetic information processing > Ribosome biogenesis
- Enzymes > 2. Transferases > 2.1  Transferring one-carbon groups > 2.1.1  Methyltransferases > 2.1.1.85  protein-histidine N-methyltransferase
- Ribosome biogenesis > Eukaryotic type > Other ribosome biogenesis factors

Genes in model organisms
- Saccharomyces cerevisiae (budding yeast): HPM1
- Schizosaccharomyces pombe (fission yeast): hpm1

Cross-references
- GO: 0018064

References
- Webb KJ et al. A novel 3-methylhistidine modification of yeast ribosomal protein Rpl3 is dependent upon the YIL110W methyltransferase. J Biol Chem 285:37598-606 (2010) doi:10.1074/jbc.M110.170787
